MNXR139894: 3-methylbutanal reductase

Reaction: NAD(P) + 3-methylbutanol = NAD(P)H + 3-methylbutanal
Not balanced or not checked.
Compounds:
- NAD(P) (MNXM137; metacycM:NAD-P-OR-NOP), C21H25N7O14P2*, charge -1, SMILES [*]O[C@@H]1[C@H](O)[C@@H](COP(=O)([O-])OP(=O)([O-])OC[C@H]2O[C@@H]([N+]3=CC=CC(C(N)=O)=C3)[C@H](O)[C@@H]2O)O[C@H]1N1C=NC2=C(N)N=CN=C21
- 3-methylbutanol (MNXM1670; chebi:15837), C5H12O, charge 0, SMILES CC(C)CCO
- NAD(P)H (MNXM162231; metacycM:NADH-P-OR-NOP), C21H26N7O14P2*, charge -2, SMILES [*]O[C@@H]1[C@H](O)[C@@H](COP(=O)([O-])OP(=O)([O-])OC[C@H]2O[C@@H](N3C=CCC(C(N)=O)=C3)[C@H](O)[C@@H]2O)O[C@H]1N1C=NC2=C1N=CN=C2N
- 3-methylbutanal (MNXM1711; chebi:16638), C5H10O, charge 0, SMILES CC(C)CC=O
EC numbers: 1.1.1.265 (3-methylbutanal reductase)

The same reaction in each source database:
- MetaCyc 1.1.1.265-RXN: 3-methylbutanol + NAD(P)+ <= 3-methylbutanal + NAD(P)H + H+
- ModelSEED rxn16878 (3-methylbutanal reductase; 1.1.1.265-RXN.c; 3-methylbutanol:NAD(P)+ oxidoreductase): Isoamyl alcohol + NAD-P-OR-NOP = H+ + 3-Methylbutanal + NADH-P-OR-NOP
